Pathway figure: CKD Increases Carbonylation of HDL and Is Associated with Impaired Antiaggregant Properties
Paper: CKD Increases Carbonylation of HDL and Is Associated with Impaired Antiaggregant Properties. Nans Florens, et al. J Am Soc Nephrol. 2020 Jul;31(7):1462-1477. PMC7351005, F7

Caption: HDL from patients with CKD and rabbit (CKD HDL) exhibited blunted antiaggregant properties by interaction with CD36 receptor. Carbonylation by HNE of proteins from HDL was found to be part of this pathologic behavior. Activation of the platelets in response to this binding was through a SRC kinase–mediated pathway. SRC kinase activation resulted with an increase of phosphorylated JNK (pJNK). Native and CKD HDL apo A1 binds SRB1 and inhibits platelet activation.
